MNXR100149: D-glucurono-6,3-lactone transport, endoplasmic reticulum

Reaction: D-glucurono-3,6-lactone (MNXM1105901) [side 1] = D-glucurono-3,6-lactone (MNXM1105901) [side 2]
Mass and charge balanced. Transport between compartments.
Compounds:
- D-glucurono-3,6-lactone (MNXM1105901; chebi:18268), C6H8O6, charge 0, SMILES O=C[C@H](O)[C@H]1OC(=O)[C@@H](O)[C@H]1O

The same reaction in each source database:
- BiGG GLACter (D-glucurono-6,3-lactone transport, endoplasmic reticulum): D-glucurono-6,3-lactone [endoplasmic reticulum] = D-glucurono-6,3-lactone [cytosol]
- VMH GLACter: D-glucurono-6,3-lactone [cytosol] => D-glucurono-6,3-lactone [endoplasmic reticulum]
- VMH GLACtm: D-glucurono-6,3-lactone [cytosol] => D-glucurono-6,3-lactone [mitochondrion]
